DNA repair

Organism: Gallus gallus
Source: Reactome R-GGA-353377; GO: DNA repair (GO:0006281)

Part of: DNA replication and repair
Child pathways:
- DNA Damage Reversal
- DNA damage bypass
- Base Excision Repair
- Fanconi Anemia Pathway in DNA repair
- Nucleotide Excision Repair
- Double strand break repair
- Chk1-controlled and DNA-damage induced centrosome duplication

DNA repair is required to maintain the integrity of the cellular genome in the face of DNA damage that arises spontaneously in the cellular milieu through chemical alteration of base nucleotides or as a consequence of errors during DNA replication. Additionally, DNA damage may be induced in response to environmental exposures, including exposure to physical agents such as ionizing or ultraviolet (UV) radiation. Finally, specific chemical agents are known to alkylate or cross-link DNA bases, produce bulky adducts on DNA bases, or break the DNA phosphate-sugar backbone.
Distinct DNA repair pathways include nucleotide excision repair (NER), base excision repair (BER), DNA strand break repair (DSBR), direct reversal of DNA damage, and replication past DNA lesions by specialized DNA bypass polymerases (bypass replication). The repair of damaged DNA is intimately associated with a number of other distinct cellular processes such as DNA replication, DNA recombination, cell cycle checkpoint arrest, and other basic cellular mechanisms.

Participating genes (sub-pathways included) (50): 5-MCDG, ATM, BRCA1, BRCA2, BRIP1, CABL, CDK1, CHEK1, CHEK2, DCLRE1A, DDB1, DINB1, ERCC3, FANCD2, FANCG, FANCI, FANCL, GTF2H5, LIG4, MAD2L2, MBD4, MCPH1, MRE11, NBN, PCNA, PIAS1, POLD3, POLE2, PRKDC, RAD50, RAD51A, RCJMB04_19b7, RCJMB04_24j13, RCJMB04_37a17, RCJMB04_4j11, REV1, RFC2, RPA1, RPS27A, SMC1, SMC3, UBA52, UBB, Unknown, XPA, XRCC6, pol eta, rad17, rad9, ung